References for The Light-powered Propeller-like Ion Transporter (LPIT) Family (TC 2.B.146)
============================================================

Deng, S., Z. Li, L. Yuan, J. Shen, and H. Zeng. (2024). Light-Powered Propeller-like Transporter for Boosted Transmembrane Ion Transport. Nano Lett 24: 10750-10758.